INP51, phosphoinositide 5-phosphatase INP51 (Saccharomyces cerevisiae S288c)
============================================================

Lipid-related gene in the LIPID MAPS Proteome Database (LMP006921). Gene ID 854815. UniProt P40559.

Synonyms: SJL1
EC Number: 3.1.3.36
Catalytic Activity: 1-phosphatidyl-1D-myo-inositol 4,5- bisphosphate + H(2)O = 1-phosphatidyl-1D-myo-inositol 4-phosphate + phosphate.
Enzyme Regulation: IRS4 and TAX4 are both positive regulator of INP51 activity and phosphatidylinositol 4,5-bisphosphate turnover
Enzyme Regulation: IRS4 and TAX4 are both positive regulator of INP51 activity and phosphatidylinositol 4,5-bisphosphate turnover. {ECO:0000269 PubMed:15265867}.
Function: Controls the cellular levels and subcellular distribution of phosphatidylinositol 4,5-bisphosphate (PtdIns(4,5)P2). Does not utilize phosphatidylinositol 3,5- bisphosphate (PtdIns(3,5)P2), nor phosphatidylinositol 3-phosphate (PtdIns(3)P) and phosphatidylinositol 4-phosphate (PtdIns(4)P). Plays an essential role in a TGN (trans Golgi network)-to-early endosome pathway. Involved in endocytosis and acts as a negative regulator of the Slm pathway which modulates polarized actin assembly and growth. {ECO:0000269 PubMed:11311145, ECO:0000269 PubMed:15265867, ECO:0000269 PubMed:15689497, ECO:0000269 PubMed:15691741, ECO:0000269 PubMed:17452534, ECO:0000269 PubMed:9265642, ECO:0000269 PubMed:9560389, ECO:0000269 PubMed:9788876}.
Similarity: Belongs to the synaptojanin family
Similarity: Belongs to the synaptojanin family. {ECO:0000305}.
Similarity: Contains 1 SAC domain. {ECO:0000255 PROSITE- ProRule:PRU00183}.
Similarity: In the central section; belongs to the inositol 1,4,5- trisphosphate 5-phosphatase family
Similarity: In the central section; belongs to the inositol 1,4,5- trisphosphate 5-phosphatase family. {ECO:0000305}.
Subcellular Location: Cytoplasm, cytoskeleton, actin patch .
Subcellular Location: Cytoplasm, cytoskeleton, actin patch {ECO:0000269 PubMed:14562095}.
Subunit: Interacts with IRS4 and TAX4
Subunit: Interacts with IRS4 and TAX4. {ECO:0000269 PubMed:15265867}.
BioCyc pathways: phosphatidylinositol phosphate biosynthesis
Reactome pathways: Inositol phosphate metabolism; Metabolism; Metabolism of lipids and lipoproteins; Phospholipid metabolism; PI Metabolism; Synthesis of IP2, IP, and Ins in the cytosol; Synthesis of IP3 and IP4 in the cytosol; Synthesis of PIPs at the plasma membrane
GO function: phosphatidylinositol-4,5-bisphosphate 5-phosphatase activity (IDA)
GO process: endocytosis (IEA); phosphatidylinositol dephosphorylation (IDA); protein transport (IEA)
GO component: cytoplasm (IDA); cytoskeleton (IEA); membrane (IDA)
Domains: Endonuclease/exonuclease/phosphatase; Inositol polyphosphate-related phosphatase; SAC domain